MetaCyc pathway class: L-glutamate Degradation

ModelSEED biochemistry holds 39 reactions in this class.

Broader classes: Proteinogenic Amino Acid Degradation; Amino Acid Degradation; Degradation/Utilization/Assimilation

Narrower classes: L-aspartate Biosynthesis; L-aspartate Degradation

Pathways whose reactions all fall in this class (23):
- 4-aminobutanoate degradation I (2 reactions)
- 4-aminobutanoate degradation IV (2 reactions)
- acetate and ATP formation from acetyl-CoA II (1 reactions)
- GABA shunt (6 reactions)
- hydrogen production III (2 reactions)
- hydrogen production VIII (2 reactions)
- L-aspartate biosynthesis (1 reactions)
- L-aspartate degradation I (1 reactions)
- L-aspartate degradation II (2 reactions)
- L-glutamate biosynthesis II (3 reactions)
- L-glutamate biosynthesis III (1 reactions)
- L-glutamate degradation I (1 reactions)
- L-glutamate degradation II (2 reactions)
- L-glutamate degradation IV (5 reactions)
- L-glutamate degradation IX (via 4-aminobutanoate) (1 reactions)
- L-glutamate degradation V (via hydroxyglutarate) (12 reactions)
- L-glutamate degradation VI (to pyruvate) (4 reactions)
- L-glutamate degradation VII (to butanoate) (15 reactions)
- L-glutamate degradation VIII (to propanoate) (12 reactions)
- L-glutamate degradation X (3 reactions)
- pyruvate fermentation to acetate III (3 reactions)
- pyruvate fermentation to butanoate (9 reactions)
- pyruvate fermentation to propanoate I (8 reactions)